An enzyme class
Reactions measured:
- D-Arabino-6-hexulose 3-phosphate <-> D-Fructose 6-phosphate

EC 5.3.1.27, 6-phospho-3-hexuloisomerase (SABIO-RK enzyme)
Other names: D-arabino-hex-3-ulose-6-phosphate isomerase; 3-hexulose-6-phosphate isomerase; phospho-3-hexuloisomerase; PHI; 6-phospho-3-hexulose isomerase; YckF
Class: Isomerases > Intramolecular oxidoreductases > Interconverting aldoses and ketoses